KDELR1 (KDEL (Lys-Asp-Glu-Leu) endoplasmic reticulum protein retention receptor 1)
Signalling relations curated in SPIKE. Organism: Homo sapiens.

Interacts with: NEK6 (Y2H) [PMID 17145710, 17353931]; BRF2 (Y2H) [PMID 17145710, 17353931]; COPB1 (IP) [PMID 16713569]; ARF1 (IP) [PMID 16189514]; ARFGAP1 (IP) [PMID 16189514]; TCEAL9 (Y2H) [PMID 17145710, 17353931]; SERINC3 (Y2H) [PMID 17145710, 17353931]; BZW1 (IP) [PMID 17353931]